Garem2, Itsn1, Itsn2 mouse PMID:31718706
GO-CAM causal activity model. Organism: Mus musculus.
Gene products: Garem2, Itsn1, Itsn2

Activities:
1. activity of Garem2 [direct assay: PMID 31718706]
   occurs in: brain [PMID 31718706]
2. activity of Garem2 [mutant phenotype: PMID 31718706]
   is causally upstream of or within social behavior [mutant phenotype: PMID 31718706]
3. activity of Garem2 [mutant phenotype: PMID 31718706]
   is causally upstream of or within cognition [mutant phenotype: PMID 31718706]
4. activity of Garem2 [mutant phenotype: PMID 31718706]
   is causally upstream of or within response to stress [mutant phenotype: PMID 31718706]
5. activity of Garem2 [mutant phenotype: PMID 31718706]
   is causally upstream of or within neuron projection extension [mutant phenotype: PMID 31718706]
6. activity of Itsn1 [direct assay: PMID 31718706]
   occurs in: cytosol [PMID 31718706]
7. activity of Itsn2 [direct assay: PMID 31718706]
   occurs in: cytosol [PMID 31718706]
8. activity of Itsn1 [mutant phenotype: PMID 31718706]
   is causally upstream of or within endocytosis [mutant phenotype: PMID 31718706]
9. activity of Itsn2 [mutant phenotype: PMID 31718706]
   is causally upstream of or within endocytosis [mutant phenotype: PMID 31718706]
10. activity of Itsn1 [mutant phenotype: PMID 31718706]
   is causally upstream of or within cell-cell signaling [mutant phenotype: PMID 31718706]
11. activity of Itsn2 [mutant phenotype: PMID 31718706]
   is causally upstream of or within cell-cell signaling [mutant phenotype: PMID 31718706]
12. protein binding, enabled by Garem2 [physical interaction: PMID 31718706]
13. protein binding, enabled by Itsn1 [physical interaction: PMID 31718706]
14. protein binding, enabled by Itsn2 [physical interaction: PMID 31718706]